A drug

## Properties
* Formula: C55H95N16O13R. xH2SO4

## Efficacy
* Antibacterial, Cell membrane function inhibitor

## Targets
* Lipopolysaccharide

## Class
* Antibacterial
* DG01579  Polypeptide antibiotic

This drug is Polymyxin B sulfate (USP/INN).
KEGG drug D01066
Also called: Polymixin B sulfate (JP18); Aerosporin (TN)

## Classification
* Anatomical Therapeutic Chemical (ATC) classification > A ALIMENTARY TRACT AND METABOLISM > A07 ANTIDIARRHEALS, INTESTINAL ANTIINFLAMMATORY/ANTIINFECTIVE AGENTS > A07A INTESTINAL ANTIINFECTIVES > A07AA Antibiotics > A07AA05 Polymyxin B
* Anatomical Therapeutic Chemical (ATC) classification > J ANTIINFECTIVES FOR SYSTEMIC USE > J01 ANTIBACTERIALS FOR SYSTEMIC USE > J01X OTHER ANTIBACTERIALS > J01XB Polymyxins > J01XB02 Polymyxin B
* Anatomical Therapeutic Chemical (ATC) classification > S SENSORY ORGANS > S01 OPHTHALMOLOGICALS > S01A ANTIINFECTIVES > S01AA Antibiotics > S01AA18 Polymyxin B
* Anatomical Therapeutic Chemical (ATC) classification > S SENSORY ORGANS > S02 OTOLOGICALS > S02A ANTIINFECTIVES > S02AA Antiinfectives > S02AA11 Polymyxin B
* Anatomical Therapeutic Chemical (ATC) classification > S SENSORY ORGANS > S03 OPHTHALMOLOGICAL AND OTOLOGICAL PREPARATIONS > S03A ANTIINFECTIVES > S03AA Antiinfectives > S03AA03 Polymyxin B
* USP drug classification > Antibacterials > Antibacterials, Other > Polymyxin B
* Therapeutic category of drugs in Japan > 2  Agents affecting individual organs > 26  Epidermides > 263  Suppurative dermatosis agents > 2634  Antibiotics for external use
* Therapeutic category of drugs in Japan > 6  Agents against pathologic organisms and parasites > 61  Antibiotics > 612  Acting mainly on gram-negative bacteria > 6126  Polymyxin B
* Risk category of Japanese OTC drugs > Second-class OTC drugs > Inorganic and organic chemicals > Polymyxin B
* Drug groups > Antibacterial > DG01579  Polypeptide antibiotic > DG00083  Polymyxin B
* Antimicrobials > Antibacterials > Cell membrane function inhibitor > Polypeptide
* Drugs listed in the Japanese Pharmacopoeia > Chemicals

## Comment
* Polymyxin B1 ( R = -CH3)
* Polymyxin B2 ( R = -H)
* Plypeptide
* Same as: C11613
* Therapeutic category: 2634 6126
* ATC code: A07AA05 J01XB02 S01AA18 S02AA11 S03AA03
* Chemical structure group: DG00083
* Product (DG00083): D01066<JP/US>
* Product (mixture): D02144<JP> D02531<US> D11086<US> D11096<US> D11097<US> D11177<US> D11855<US> D12134<US> D12135<US>

## Cross-references
* CAS: 1405-20-5
* PubChem: 7848129
* NIKKAJI: J310.926G
